propanoyl CoA degradation I

Organism: Escherichia coli K-12 MG1655
Source: EcoCyc 27.1

Reactions in order:
1. ATP + hydrogen carbonate + propanoyl-CoA <=> H+ + ADP + phosphate + (S)-methylmalonyl-CoA (EC 6.4.1.3; PROPIONYL-COA-CARBOXY-RXN)
   enzyme: propionyl-CoA carboxylase, gene not recorded (protein PROPIONYL-COA-CARBOXY-MONOMER); cofactors: biotin. Note: E. coli may utilize propionate via two pathways, oxidation to pyruvate and carboxylation to succinate. Both of these intermediates are further metabolized via the TCA cycle. The major route of propionate metabolism appears to be the carboxylase pathway. [PMID 8098211] However very little is known of the actual mechanism or genetics of the pathway. This enzyme is a biotinyl-protein.
2. (S)-methylmalonyl-CoA <=> (R)-methylmalonyl-CoA (EC 5.1.99.1; METHYLMALONYL-COA-EPIM-RXN)
   enzyme: methylmalonyl-CoA epimerase, gene not recorded (protein METHYLMALONYL-COA-EPIM-MONOMER). Note: E. coli may utilize propionate via two pathways, oxidation to pyruvate and carboxylation to succinate. Both of these intermediates are further metabolized via the TCA cycle. [PMID 8098211] Very little is known of the actual mechanism or genetics of the pathway.
3. (R)-methylmalonyl-CoA <=> succinyl-CoA (EC 5.4.99.2; METHYLMALONYL-COA-MUT-RXN)
   enzyme: methylmalonyl-CoA mutase, encoded by scpA (b2917); cofactors: adenosylcobalamin; inhibited by Mn2+, Zn2+; Km succinyl-CoA 11.2 µM; evidence: experimental, PMID 10769117, 11955068

Genes (1): scpA

Identifier: PROPIONMET-PWY
Synonyms: propionyl CoA degradation I; methylmalonyl pathway
Pathway class: Propionate Degradation
Linked pathways: succinyl-CoA -> TCA cycle I (prokaryotic)
Evidence: experimental

Summary:
Another pathway for metabolism of propionyl-CoA may proceed through acryloyl-CoA and lactoyl-CoA to lactate and pyruvate, but there is little information on it. [PMID 4554901]
